ARID5B: innate immunity interactions
Curated in InnateDB. Organism: Homo sapiens.

- ARID5B interacts with ELAVL1 (physical association; ARID5B rna). anti bait coimmunoprecipitation, epithelial cell, cervical cancer cell line, PMID 19322201
- ISG15 physically interacts with ARID5B (physical interaction). coimmunoprecipitation, epithelial cell, cervical cancer cell line, PMID 16009940